Reaction: 2 decanoyl-CoA (MNXM1092836) + 6 dodecanoyl-CoA (MNXM1092909) + 10 tetradecanoyl-CoA (MNXM1104283) + 5 octadecanoyl-CoA (MNXM1104352) + 27 hexadecanoyl-CoA (MNXM1106160) + 24 (9Z)-octadecenoyl-CoA (MNXM1364155) + 17 hexadecenoyl-CoA (MNXM56353) + 100 dihydroxyacetone phosphate (MNXM77) + 9 Octadecynoyl-CoA (MNXM90369) = 100 CoA (MNXM727276) + 1-Acyl-glycerone 3-phosphate, yeast-specific (MNXM91820)
Not balanced or not checked.
Compounds:
- decanoyl-CoA (MNXM1092836; chebi:61430), C31H50N7O17P3S, charge -4, SMILES CCCCCCCCCC(=O)SCCNC(=O)CCNC(=O)[C@H](O)C(C)(C)COP(=O)([O-])OP(=O)([O-])OC[C@H]1O[C@@H](N2C=NC3=C2N=CN=C3N)[C@H](O)[C@@H]1OP(=O)([O-])[O-]
- dodecanoyl-CoA (MNXM1092909; chebi:57375), C33H54N7O17P3S, charge -4, SMILES CCCCCCCCCCCC(=O)SCCNC(=O)CCNC(=O)[C@H](O)C(C)(C)COP(=O)([O-])OP(=O)([O-])OC[C@H]1O[C@@H](N2C=NC3=C2N=CN=C3N)[C@H](O)[C@@H]1OP(=O)([O-])[O-]
- tetradecanoyl-CoA (MNXM1104283; chebi:57385), C35H58N7O17P3S, charge -4, SMILES CCCCCCCCCCCCCC(=O)SCCNC(=O)CCNC(=O)[C@H](O)C(C)(C)COP(=O)([O-])OP(=O)([O-])OC[C@H]1O[C@@H](N2C=NC3=C2N=CN=C3N)[C@H](O)[C@@H]1OP(=O)([O-])[O-]
- octadecanoyl-CoA (MNXM1104352; chebi:57394), C39H66N7O17P3S, charge -4, SMILES CCCCCCCCCCCCCCCCCC(=O)SCCNC(=O)CCNC(=O)[C@H](O)C(C)(C)COP(=O)([O-])OP(=O)([O-])OC[C@H]1O[C@@H](N2C=NC3=C2N=CN=C3N)[C@H](O)[C@@H]1OP(=O)([O-])[O-]
- hexadecanoyl-CoA (MNXM1106160; chebi:57379), C37H62N7O17P3S, charge -4, SMILES CCCCCCCCCCCCCCCC(=O)SCCNC(=O)CCNC(=O)[C@H](O)C(C)(C)COP(=O)([O-])OP(=O)([O-])OC[C@H]1O[C@@H](N2C=NC3=C2N=CN=C3N)[C@H](O)[C@@H]1OP(=O)([O-])[O-]
- (9Z)-octadecenoyl-CoA (MNXM1364155; chebi:57387), C39H64N7O17P3S, charge -4, SMILES CCCCCCCC/C=C\CCCCCCCC(=O)SCCNC(=O)CCNC(=O)[C@H](O)C(C)(C)COP(=O)([O-])OP(=O)([O-])OC[C@H]1O[C@@H](N2C=NC3=C2N=CN=C3N)[C@H](O)[C@@H]1OP(=O)([O-])[O-]
- hexadecenoyl-CoA (MNXM56353; chebi:24549)
- dihydroxyacetone phosphate (MNXM77; chebi:57642), C3H5O6P, charge -2, SMILES O=C(CO)COP(=O)([O-])[O-]
- Octadecynoyl-CoA (MNXM90369; seedM:cpd15272)
- CoA (MNXM727276; chebi:57287), C21H32N7O16P3S, charge -4, SMILES CC(C)(COP(=O)([O-])OP(=O)([O-])OC[C@H]1O[C@@H](N2C=NC3=C2N=CN=C3N)[C@H](O)[C@@H]1OP(=O)([O-])[O-])[C@@H](O)C(=O)NCCC(=O)NCCS
- 1-Acyl-glycerone 3-phosphate, yeast-specific (MNXM91820; seedM:cpd15193)

The same reaction in each source database:
- ModelSEED: Glycerone-phosphate + 0.27 Palmitoyl-CoA + 0.05 strcoa + 0.06 Lauroyl-CoA + 0.1 Myristoyl-CoA + 0.02 Decanoyl-CoA + 0.17 Hexadecenoyl-CoA + 0.09 Octadecynoyl-CoA + 0.24 Octadecenoyl-CoA = CoA + 0.01 1-Acyl-glycerone 3-phosphate, yeast-specific

Names: glycerol 3-phosphate acyltransferase (glycerone phosphate), yeast-specific; GAT2_SC

Source identifiers: ModelSEED rxn09547
MetaNetX MNXR144647
